MetaCyc pathway: L-asparagine degradation I

1 reaction in ModelSEED biochemistry, ordered through shared intermediates.

1. rxn00342 | L-Asparagine amidohydrolase | H2O + L-Asparagine <=> NH3 + L-Aspartate | EC 3.5.1.1, 3.5.1.38

Classes: L-asparagine Degradation; Amino Acid Biosynthesis; Proteinogenic Amino Acid Degradation; Amino Acid Degradation; Metabolic Clusters; Degradation/Utilization/Assimilation

Contained in: L-asparagine degradation III (mammalian); superpathway of L-aspartate and L-asparagine biosynthesis